4-iodo-2,5-dimethoxyphenylisopropylamine
Rattus norvegicus, Comparative Toxicogenomics Database, MeSH C015952

4-iodo-2,5-dimethoxyphenylisopropylamine results in increased expression of protein:
- Il1b, Il6, Myd88, Tlr4, Tnf (PMID 30790395)
- Fos, Nos1 (PMID 12482207)
- Aifm1 (PMID 22983118)

4-iodo-2,5-dimethoxyphenylisopropylamine results in increased phosphorylation of protein:
- Mapk1, Mapk3, Mapk8, Rela (PMID 30790395)
- Jak2, Nfkbia, Stat3 (PMID 31231976)

4-iodo-2,5-dimethoxyphenylisopropylamine results in increased activity of protein:
- Casp3, Casp8 (PMID 22983118)
- Htr2a (PMID 18622176)

4-iodo-2,5-dimethoxyphenylisopropylamine affects the localization of protein:
- Cycs (PMID 22983118)

4-iodo-2,5-dimethoxyphenylisopropylamine results in decreased expression of mRNA:
- Pdyn (PMID 9526047)

Interactions in context:
- 4-iodo-2,5-dimethoxyphenylisopropylamine binds to and results in increased activity of HTR2A protein (PMID 10773215, 12482207)
- [4-iodo-2,5-dimethoxyphenylisopropylamine binds to and results in increased activity of HTR2A protein] which results in increased secretion of and results in increased abundance of Dopamine (PMID 10773215)
- Cocaine promotes the reaction [[4-iodo-2,5-dimethoxyphenylisopropylamine binds to and results in increased activity of HTR2A protein] which results in increased secretion of and results in increased abundance of Dopamine] (PMID 10773215)
- HTR2A protein affects the susceptibility to 4-iodo-2,5-dimethoxyphenylisopropylamine (PMID 22983118)
- Ketanserin inhibits the reaction [[4-iodo-2,5-dimethoxyphenylisopropylamine binds to and results in increased activity of HTR2A protein] which results in increased secretion of and results in increased abundance of Dopamine] (PMID 10773215)
- Ketanserin inhibits the reaction [Cocaine promotes the reaction [[4-iodo-2,5-dimethoxyphenylisopropylamine binds to and results in increased activity of HTR2A protein] which results in increased secretion of and results in increased abundance of Dopamine]] (PMID 10773215)
- Streptozocin inhibits the reaction [4-iodo-2,5-dimethoxyphenylisopropylamine results in increased activity of HTR2A protein] (PMID 18622176)
- 4-iodo-2,5-dimethoxyphenylisopropylamine results in increased expression of and results in increased secretion of IL1B protein (PMID 31231976)
- gastrodin inhibits the reaction [4-iodo-2,5-dimethoxyphenylisopropylamine results in increased expression of IL1B protein] (PMID 30790395)
- rhyncophylline inhibits the reaction [4-iodo-2,5-dimethoxyphenylisopropylamine results in increased expression of and results in increased secretion of IL1B protein] (PMID 31231976)
- Tiapride Hydrochloride inhibits the reaction [4-iodo-2,5-dimethoxyphenylisopropylamine results in increased expression of and results in increased secretion of IL1B protein] (PMID 31231976)
- Tiapride Hydrochloride inhibits the reaction [4-iodo-2,5-dimethoxyphenylisopropylamine results in increased expression of IL1B protein] (PMID 30790395)
- 4-iodo-2,5-dimethoxyphenylisopropylamine results in increased expression of and results in increased secretion of IL6 protein (PMID 31231976)
- gastrodin inhibits the reaction [4-iodo-2,5-dimethoxyphenylisopropylamine results in increased expression of IL6 protein] (PMID 30790395)
- rhyncophylline inhibits the reaction [4-iodo-2,5-dimethoxyphenylisopropylamine results in increased expression of and results in increased secretion of IL6 protein] (PMID 31231976)
- Tiapride Hydrochloride inhibits the reaction [4-iodo-2,5-dimethoxyphenylisopropylamine results in increased expression of and results in increased secretion of IL6 protein] (PMID 31231976)
- Tiapride Hydrochloride inhibits the reaction [4-iodo-2,5-dimethoxyphenylisopropylamine results in increased expression of IL6 protein] (PMID 30790395)
- rhyncophylline inhibits the reaction [4-iodo-2,5-dimethoxyphenylisopropylamine results in increased phosphorylation of JAK2 protein] (PMID 31231976)
- Tiapride Hydrochloride inhibits the reaction [4-iodo-2,5-dimethoxyphenylisopropylamine results in increased phosphorylation of JAK2 protein] (PMID 31231976)
- Tiapride Hydrochloride inhibits the reaction [4-iodo-2,5-dimethoxyphenylisopropylamine results in increased phosphorylation of MAPK1 protein] (PMID 30790395)
- Tiapride Hydrochloride inhibits the reaction [4-iodo-2,5-dimethoxyphenylisopropylamine results in increased phosphorylation of MAPK3 protein] (PMID 30790395)
- gastrodin inhibits the reaction [4-iodo-2,5-dimethoxyphenylisopropylamine results in increased phosphorylation of MAPK8 protein] (PMID 30790395)
- Tiapride Hydrochloride inhibits the reaction [4-iodo-2,5-dimethoxyphenylisopropylamine results in increased phosphorylation of MAPK8 protein] (PMID 30790395)
- gastrodin inhibits the reaction [4-iodo-2,5-dimethoxyphenylisopropylamine results in increased expression of MYD88 protein] (PMID 30790395)
- Tiapride Hydrochloride inhibits the reaction [4-iodo-2,5-dimethoxyphenylisopropylamine results in increased expression of MYD88 protein] (PMID 30790395)
- rhyncophylline inhibits the reaction [4-iodo-2,5-dimethoxyphenylisopropylamine results in increased phosphorylation of NFKBIA protein] (PMID 31231976)
- Tiapride Hydrochloride inhibits the reaction [4-iodo-2,5-dimethoxyphenylisopropylamine results in increased phosphorylation of NFKBIA protein] (PMID 31231976)
- gastrodin inhibits the reaction [4-iodo-2,5-dimethoxyphenylisopropylamine results in increased phosphorylation of RELA protein] (PMID 30790395)
- rhyncophylline inhibits the reaction [4-iodo-2,5-dimethoxyphenylisopropylamine results in increased phosphorylation of RELA protein] (PMID 31231976)
- Tiapride Hydrochloride inhibits the reaction [4-iodo-2,5-dimethoxyphenylisopropylamine results in increased phosphorylation of RELA protein] (PMID 30790395, 31231976)
- rhyncophylline inhibits the reaction [4-iodo-2,5-dimethoxyphenylisopropylamine results in increased phosphorylation of STAT3 protein] (PMID 31231976)
- Tiapride Hydrochloride inhibits the reaction [4-iodo-2,5-dimethoxyphenylisopropylamine results in increased phosphorylation of STAT3 protein] (PMID 31231976)
- gastrodin inhibits the reaction [4-iodo-2,5-dimethoxyphenylisopropylamine results in increased expression of TLR4 protein] (PMID 30790395)
- Tiapride Hydrochloride inhibits the reaction [4-iodo-2,5-dimethoxyphenylisopropylamine results in increased expression of TLR4 protein] (PMID 30790395)
- 4-iodo-2,5-dimethoxyphenylisopropylamine results in increased expression of and results in increased secretion of TNF protein (PMID 31231976)
- gastrodin inhibits the reaction [4-iodo-2,5-dimethoxyphenylisopropylamine results in increased expression of TNF protein] (PMID 30790395)
- rhyncophylline inhibits the reaction [4-iodo-2,5-dimethoxyphenylisopropylamine results in increased expression of and results in increased secretion of TNF protein] (PMID 31231976)
- Tiapride Hydrochloride inhibits the reaction [4-iodo-2,5-dimethoxyphenylisopropylamine results in increased expression of and results in increased secretion of TNF protein] (PMID 31231976)
- Tiapride Hydrochloride inhibits the reaction [4-iodo-2,5-dimethoxyphenylisopropylamine results in increased expression of TNF protein] (PMID 30790395)

Effects on cell and tissue processes:
- 4-iodo-2,5-dimethoxyphenylisopropylamine affects adult behavior (PMID 30790395)
- gastrodin inhibits the reaction [4-iodo-2,5-dimethoxyphenylisopropylamine affects adult behavior] (PMID 30790395)
- Tiapride Hydrochloride inhibits the reaction [4-iodo-2,5-dimethoxyphenylisopropylamine affects adult behavior] (PMID 30790395)
- 4-iodo-2,5-dimethoxyphenylisopropylamine results in increased apoptotic process, in Corpus Striatum (PMID 31231976)
- rhyncophylline inhibits the reaction [4-iodo-2,5-dimethoxyphenylisopropylamine results in increased apoptotic process], in Corpus Striatum (PMID 31231976)
- Tiapride Hydrochloride inhibits the reaction [4-iodo-2,5-dimethoxyphenylisopropylamine results in increased apoptotic process], in Corpus Striatum (PMID 31231976)
- 4-iodo-2,5-dimethoxyphenylisopropylamine results in increased locomotion involved in locomotory behavior (PMID 31231976)
- rhyncophylline inhibits the reaction [4-iodo-2,5-dimethoxyphenylisopropylamine results in increased locomotion involved in locomotory behavior] (PMID 31231976)
- Tiapride Hydrochloride inhibits the reaction [4-iodo-2,5-dimethoxyphenylisopropylamine results in increased locomotion involved in locomotory behavior] (PMID 31231976)
- 4-iodo-2,5-dimethoxyphenylisopropylamine results in increased motor behavior, in Head (PMID 31231976)
- rhyncophylline inhibits the reaction [4-iodo-2,5-dimethoxyphenylisopropylamine results in increased motor behavior], in Head (PMID 31231976)
- Tiapride Hydrochloride inhibits the reaction [4-iodo-2,5-dimethoxyphenylisopropylamine results in increased motor behavior], in Head (PMID 31231976)
